belnacasan
Homo sapiens, Comparative Toxicogenomics Database, MeSH C520022

Interactions in context:
- belnacasan affects the reaction [diallyl trisulfide results in increased cleavage of CASP1 protein] (PMID 38821455)
- belnacasan inhibits the reaction [[Acrolein co-treated with Lipopolysaccharides] results in increased cleavage of CASP1 protein] (PMID 30205151)
- belnacasan affects the reaction [diallyl trisulfide results in increased expression of and results in increased cleavage of GSDMD protein] (PMID 38821455)
- belnacasan inhibits the reaction [[Acrolein co-treated with Lipopolysaccharides] results in increased expression of IL18 protein] (PMID 30205151)
- belnacasan affects the reaction [diallyl trisulfide results in increased expression of and results in increased cleavage of IL1B protein] (PMID 38821455)
- belnacasan inhibits the reaction [[Acrolein co-treated with Lipopolysaccharides] results in increased expression of IL1B protein] (PMID 30205151)
- belnacasan inhibits the reaction [diallyl trisulfide results in increased secretion of IL1B protein] (PMID 38821455)

Effects on cell and tissue processes:
- belnacasan inhibits the reaction [diallyl trisulfide results in decreased homotypic cell-cell adhesion], in A549 Cells (PMID 38821455)
- belnacasan inhibits the reaction [diallyl trisulfide results in decreased homotypic cell-cell adhesion], in Lung, Cell Line, Tumor (PMID 38821455)
- belnacasan inhibits the reaction [diallyl trisulfide affects plasma membrane organization], in A549 Cells (PMID 38821455)
- belnacasan inhibits the reaction [diallyl trisulfide affects plasma membrane organization], in Lung, Cell Line, Tumor (PMID 38821455)
